SynGO synapse annotation of WNT7A
GO-CAM causal activity model. Organism: Homo sapiens.
Rationale: Fig. 3: "Fz5 stimulates the formation of presynaptic sites" - "Axonal Fz5 expression induces a 78% and a 36% increase in the number of synapsin I and bassoon puncta, respectively (Fig. 3C,D). Thus, expression of Fz5 in axons induces presynaptic differentiation in a similar manner to the synaptogenic factor Wnt7a." Fig.4: "Fz5 promotes synapse formation by binding to Wnt7a" - "Therefore, Fz5CRD completely blocks the synaptogenic activity of Wnt7a, suggesting that Fz5 mediates Wnt7a function at synapses." - "In hippocampal neurons, the Fz5 shRNA mixture significantly decreased the level of endogenous Fz5, whereas nc-shRNA had no effect (Fig. 5C)." Fig.5: "Fz5 knockdown abolishes Wnt7a-induced synapse formation". Experimental description: - "Primary hippocampal cultures were prepared from embryonic day 18 (E18) Sprague-Dawley rat embryos ..." - "Transfected neurons were exposed to recombinant Wnt7a (50 ng/ml, R&D Systems) for 16 hours" --> human species ('Recombinant Human Wnt-7a Protein")
Gene products: WNT7A

Annotated activities:
1. activity of WNT7A [RNAi, cell-based assay, confocal microscopy, over expression analysis, pharmacological assay: PMID 20530549]
   part of: regulation of presynapse assembly (occurs in glutamatergic synapse (part of hippocampal formation)) [PMID 20530549]